Organism: Homo sapiens
Location: Membrane; Multi-pass membrane protein
General function: Nucleotide transport and metabolism
Specific function: Sodium/ascorbate cotransporter. Mediates electrogenic uptake of vitamin C, with a stoichiometry of 2 Na(+) for each ascorbate
Domains: Xan_ur_permease (PF00860)

Associated metabolites:
Sodium; Ascorbic acid

Gene Ontology:
Component: cell part; membrane
Function: transporter activity
Process: transmembrane transport; transport; establishment of localization

References:
PMID 15489334, PMID 19690332, PMID 11780052, PMID 12168954, PMID 9039502, PMID 9804989, PMID 10556521, PMID 11396616, PMID 10471399, PMID 10395795

Protein: Solute carrier family 23 member 2 (gene SLC23A2, UniProt Q9UGH3, HMDBP03134, locus 20p13); also called Na(+)/L-ascorbic acid transporter 2, Nucleobase transporter-like 1 protein, Sodium-dependent vitamin C transporter 2, Yolk sac permease-like molecule 2, hSVCT2